Text mining of the figure suggests these Homo sapiens genes: IFNAR1, IFNAR2, TYK2, JAK1, TLR3, TLR8, TLR7, MAVS, STAT1, STAT2, MYD88, TANK, TRAF3, TBK1, IRF3, IRF7

Caption: Part of the innate immune signaling pathways triggered after the viral RNA is recognized by TLRs and RLRs. After TLR3 and TLR7/8 recognize the ligand in endosome, they recruit and activate TRIF and MyD88, respectively. RLRs member recognizes corresponding ligand and activates the CARD region of MAVS. Activated TRIF, MyD88, MAVS induce TANK, and TRAF3/6. Then one signal pathway activates IKKα/β and NEMO complex, and the other activates TBKI and IKKε, NEMO complex. Subsequently, the IKKα/β and NEMO complex activates NF-κB, while TBKI and IKKε, NEMO complex phosphorylates and activates IRF3/7 to induce the expression of IFN α/β gene. The produced IFN α/β can bind to receptor IFNAR1/2, recruit STAT1/2 through the JAK1/TYK2 adaptor molecule, and recruit IRF9 through phosphorylated STAT1/2 to form the complex ISGF3 and enter the nucleus, then bind ISRE, and stimulate the expression of ISGs (; ).
Paper: Advances in Foot-and-Mouth Disease Virus Proteins Regulating Host Innate Immunity. Jiangling Peng, et al. Front Microbiol. 2020;11:2046. PMC7581685, F2
Pathway figure: Part of the innate immune signaling pathways triggered after the viral RNA is recognized by TLRs and RLRs
